Phenazepam
KEGG compound C22816
Also called: 7-Bromo-5-(2-chlorophenyl)-1,3-dihydro-2H-1,4-benzodiazepin-2-one

[Properties]
* Formula: C15H10BrClN2O
* Exact mass: 347.9665
* Mol weight: 349.61

[Classification]
* Narcotics and psychotropics in Japan [br08308.html] > Psychotropics by Cabinet order Article 3 (78 substances)

[Cross-references]
* CAS: 51753-57-2
* PubChem: 497620171
